Glycerolipid metabolism /// Glycine, serine and threonine metabolism /// Glyoxylate and dicarboxylate metabolism in an organism that the file does not name
Subsystem of OptFlux repository model iCM925, a genome-scale metabolic model of an organism that the file does not name. It holds 1 reaction and 1 gene.

- atp + glyc-R -> 3pg + adp + h in the cytoplasm. Glycerate kinase (EC 2.7.1.31), encoded by Cbei_4479.